Organism: Neisseria meningitidis serogroup A / serotype 4A (strain DSM 15465 / Z2491)

Sub-pathway: protein N(6)-(lipoyl)lysine from octanoyl-[acyl-carrier-protein]
Step 1 of 2: Octanoyltransferase, gene lipB (NMA1379), UniProt Q9JUC7, EC 2.3.1.181
  octanoyl-[ACP] + L-lysyl-[protein] = N(6)-octanoyl-L-lysyl-[protein] + holo-[ACP] + H(+) [RHEA:17665]
  Location: Cytoplasm
  Function: Catalyzes the transfer of endogenously produced octanoic acid from octanoyl-acyl-carrier-protein onto the lipoyl domains of lipoate-dependent enzymes. Lipoyl-ACP can also act as a substrate although octanoyl-ACP is likely to be the physiological substrate.
  Evidence for the pathway: by sequence model
Step 2 of 2: Lipoyl synthase, gene lipA (NMA1378), UniProt Q9JUC8, EC 2.8.1.8
  [[Fe-S] cluster scaffold protein carrying a second [4Fe-4S](2+) cluster] + N(6)-octanoyl-L-lysyl-[protein] + 2 oxidized [2Fe-2S]-[ferredoxin] + 2 S-adenosyl-L-methionine + 4 H(+) = [[Fe-S] cluster scaffold protein] + N(6)-[(R)-dihydrolipoyl]-L-lysyl-[protein] + 4 Fe(3+) + 2 hydrogen sulfide + 2 5'-deoxyadenosine + 2 L-methionine + 2 reduced [2Fe-2S]-[ferredoxin] [RHEA:16585]
  Cofactors: [4Fe-4S] cluster
  Location: Cytoplasm
  Evidence for the pathway: by sequence model

Pathway: protein lipoylation via endogenous pathway (protein modification) in Neisseria meningitidis serogroup A / serotype 4A (strain DSM 15465 / Z2491).
